DNA polymerase III subunit beta
KEGG ortholog K02338
Symbol: dnaN
EC: 2.7.7.7

Pathways:
  DNA replication (map03030)
  Mismatch repair (map03430)
  Homologous recombination (map03440)

Functional classification:
  KEGG Orthology (KO) > Brite Hierarchies > Protein families: genetic information processing > DNA replication proteins
  KEGG Orthology (KO) > Brite Hierarchies > Protein families: genetic information processing > DNA repair and recombination proteins
  Enzymes > 2. Transferases > 2.7  Transferring phosphorus-containing groups > 2.7.7  Nucleotidyltransferases > 2.7.7.7  DNA-directed DNA polymerase
  DNA replication proteins > Prokaryotic type > DNA Replication Elongation Factors > Elongation factors (bacterial) > DNA polymerase III holoenzyme
  DNA repair and recombination proteins > Prokaryotic type > SSBR (single strand breaks repair) > MMR (mismatch excision repair) > DNA polymerase III holoenzyme

Genes in model organisms:
  Escherichia coli K-12 MG1655: dnaN
  Bacillus subtilis subsp. subtilis 168: dnaN
  Mycobacterium tuberculosis H37Rv: dnaN
  Pseudomonas aeruginosa PAO1: dnaN
  Synechocystis sp. PCC 6803: dnaN

Cross-references:
  COG: COG0592
  GO: 0003887

References:
  O'Donnell M and Studwell PS. Total reconstitution of DNA polymerase III holoenzyme reveals dual accessory protein clamps. J Biol Chem 265:1179-87 (1990) PMID:2404006
  Sutton MD. The Escherichia coli dnaN159 mutant displays altered DNA polymerase usage and chronic SOS induction. J Bacteriol 186:6738-48 (2004) doi:10.1128/JB.186.20.6738-6748.2004
